# emi
Organism: Homo sapiens
Source: HGNC, functional category of intercellular communication
Parent category: ecm

Members (7):
- COL26A1, EMID1, EMILIN1, EMILIN2, EMILIN3, MMRN1, MMRN2